cupric chloride
Carassius carassius, Comparative Toxicogenomics Database, MeSH C029892

Cupric chloride results in increased expression of mRNA:
- HIF1A (PMID 26684263)
